Organism: Shewanella sp. (strain MR-7)

Sub-pathway: L-leucine from 3-methyl-2-oxobutanoate
Step 1 of 4: 2-isopropylmalate synthase, gene leuA (Shewmr7_0368), UniProt Q0HZT4, EC 2.3.3.13
  3-methyl-2-oxobutanoate + acetyl-CoA + H2O = (2S)-2-isopropylmalate + CoA + H(+) [RHEA:21524]
  Cofactors: Mn(2+)
  Location: Cytoplasm
  Evidence for the pathway: by sequence model
Step 2 of 4: 3-isopropylmalate dehydratase large subunit, gene leuC (Shewmr7_0370), UniProt Q0HZT2, EC 4.2.1.33
  (2R,3S)-3-isopropylmalate = (2S)-2-isopropylmalate [RHEA:32287]
  Cofactors: [4Fe-4S] cluster
  Function: Catalyzes the isomerization between 2-isopropylmalate and 3-isopropylmalate, via the formation of 2-isopropylmaleate.
  Evidence for the pathway: by sequence model
Step 2 of 4: 3-isopropylmalate dehydratase small subunit, gene leuD (Shewmr7_0371), UniProt Q0HZT1, EC 4.2.1.33
  (2R,3S)-3-isopropylmalate = (2S)-2-isopropylmalate [RHEA:32287]
  Function: Catalyzes the isomerization between 2-isopropylmalate and 3-isopropylmalate, via the formation of 2-isopropylmaleate.
  Evidence for the pathway: by sequence model

Pathway: L-leucine biosynthesis (amino-acid biosynthesis) in Shewanella sp. (strain MR-7).
